maltooligosaccharide transport system permease protein
KEGG ortholog K10115
Symbol: ABC.MAL1.P1

Pathways
ABC transporters

Functional classification
KEGG pathway modules > Structural complex > Environmental information processing > Saccharide and polyol transport system > M00195  Maltooligosaccharide transport system
KEGG pathway modules > Structural complex > Environmental information processing > Saccharide and polyol transport system > M00197  Putative fructooligosaccharide transport system
Transporters > ABC Transporters, Prokaryotic Type > Saccharide and polyol transporters > Maltooligosaccharide transporter [Table]

References
Schneider E. ABC transporters catalyzing carbohydrate uptake. Res Microbiol 152:303-10 (2001)
Koning SM et al. Biochemical evidence for the presence of two alpha-glucoside ABC-transport systems in the hyperthermophilic archaeon Pyrococcus furiosus. Archaea 1:19-25 (2002)
